Pla2g4a (MGI:MGI:1195256)
GO-CAM causal activity model. Organism: Mus musculus.

Annotated activities:
- Pla2g4a acts causally upstream of or within regulation of cell population proliferation (occurs in intestine) [genetic interaction: PMID 10969066]
- Pla2g4a acts causally upstream of or within positive regulation of prostaglandin secretion (occurs in colon; input prostaglandin E2) [mutant phenotype: PMID 26828067]
- Pla2g4a acts causally upstream of or within icosanoid biosynthetic process (occurs in fibroblast) [mutant phenotype: PMID 17293613]
- Pla2g4a acts causally upstream of or within arachidonate secretion (occurs in fibroblast) [mutant phenotype: PMID 17293613]
- Pla2g4a acts causally upstream of or within cellular response to antibiotic [direct assay: PMID 17293613]
Other statements:
- Pla2g4a (located in Golgi apparatus) [direct assay: PMID 17293613]
- Pla2g4a (located in cytosol (part of fibroblast)) [direct assay: PMID 17293613]
- Pla2g4a (located in endoplasmic reticulum) [direct assay: PMID 17293613]